Reaction: H(+) + dADP + phosphate = dATP + H2O
Mass and charge balanced.
Compounds:
- H(+) (MNXM1; mnx:PROTON), H, charge 1, SMILES [H+]
- dADP (MNXM735047; chebi:57667), C10H12N5O9P2, charge -3, SMILES NC1=NC=NC2=C1N=CN2[C@H]1C[C@H](O)[C@@H](COP(=O)([O-])OP(=O)([O-])[O-])O1
- phosphate (MNXM9; chebi:43474), HO4P, charge -2, SMILES [H]OP(=O)([O-])[O-]
- dATP (MNXM286; chebi:61404), C10H12N5O12P3, charge -4, SMILES NC1=NC=NC2=C1N=CN2[C@H]1C[C@H](O)[C@@H](COP(=O)([O-])OP(=O)([O-])OP(=O)([O-])[O-])O1
- H2O (WATER; mnx:WATER), H2O, charge 0, SMILES [H]O[H]

The same reaction in each source database:
- BiGG: DADP C10H12N5O9P2 + H+ + Phosphate = DATP C10H12N5O12P3 + H2O H2O
- MetaCyc: dATP + H2O => dADP + phosphate + H+
- Rhea: dATP + H2O = dADP + phosphate + H(+)
- SABIO-RK: H2O + dATP = Phosphate + dADP
- ModelSEED: H2O + dATP = Phosphate + H+ + dADP

Names: nucleoside triphosphate phosphohydrolase; NUCLEOSIDE-TRIPHOSPHATASE-RXN.c.metaexp.DADP_DATP; nucleoside 5-triphosphatase; nucleoside-5-triphosphate phosphohydrolase; nucleoside-triphosphatase; nucleoside-triphosphatase (dATP); unspecific diphosphate phosphohydrolase; NUCLEOSIDE-TRIPHOSPHATASE-RXN.d.maizeexp.DADP_DATP; NUCLEOSIDE-TRIPHOSPHATASE-RXN.e.maizeexp.DADP_DATP; NUCLEOSIDE-TRIPHOSPHATASE-RXN.m.maizeexp.DADP_DATP; NUCLEOSIDE-TRIPHOSPHATASE-RXN.n.maizeexp.DADP_DATP; NUCLEOSIDE-TRIPHOSPHATASE-RXN.r.maizeexp.DADP_DATP; NUCLEOSIDE-TRIPHOSPHATASE-RXN.w.maizeexp.DADP_DATP; NUCLEOSIDE-TRIPHOSPHATASE-RXN.x.maizeexp.DADP_DATP; nucleoside-triphosphate phosphatase; RNA helicase
EC numbers: 3.6.1; 3.6.1.15 (nucleoside-triphosphate phosphatase); 3.6.4.13 (RNA helicase)
Source identifiers: BiGG NTP2, MetaCyc RXN-14214, Rhea 51908, SABIO-RK 7302, ModelSEED rxn10583, ModelSEED rxn38185, ModelSEED rxn38193, ModelSEED rxn38201, ModelSEED rxn38209, ModelSEED rxn38217, ModelSEED rxn38225, ModelSEED rxn38235
MetaNetX MNXR102042
